Organism: Oleidesulfovibrio alaskensis (strain ATCC BAA-1058 / DSM 17464 / G20) (Desulfovibrio alaskensis)

Member: Lipoprotein signal peptidase, gene lspA (Dde_2143), UniProt Q30ZF6, EC 3.4.23.36
  Release of signal peptides from bacterial membrane prolipoproteins. Hydrolyzes -Xaa-Yaa-Zaa-|-(S,diacylglyceryl)Cys-, in which Xaa is hydrophobic (preferably Leu), and Yaa (Ala or Ser) and Zaa (Gly or Ala) have small, neutral side chains.
  Location: Cell inner membrane; Multi-pass membrane protein
  Evidence for the pathway: by sequence model

Pathway: lipoprotein biosynthesis (signal peptide cleavage) (protein modification) in Oleidesulfovibrio alaskensis (strain ATCC BAA-1058 / DSM 17464 / G20) (Desulfovibrio alaskensis).
